# CLEC4A
Organism: Homo sapiens

Complexes listed under this subunit:
- CLEC4A x4 [PDB; PDB:5b1x, PDB:5b1w]